Ortholog: purine-nucleoside/S-methyl-5'-thioadenosine phosphorylase / adenosine deaminase
KEGG ortholog K05810
Symbol: LACC1, yfiH
EC: 2.4.2.1, 2.4.2.28, 3.5.4.4

Reactions catalysed
* 5'-Methylthioadenosine + Orthophosphate <=> Adenine + S-Methyl-5-thio-D-ribose 1-phosphate (R01402)
* Adenosine + H2O <=> Inosine + Ammonia (R01560)
* Adenosine + Orthophosphate <=> Adenine + alpha-D-Ribose 1-phosphate (R01561)
* Inosine + Orthophosphate <=> Hypoxanthine + alpha-D-Ribose 1-phosphate (R01863)
* Guanosine + Orthophosphate <=> Guanine + alpha-D-Ribose 1-phosphate (R02147)

Pathways
* Purine metabolism (map00230)
* Cysteine and methionine metabolism (map00270)
* Metabolic pathways (map01100)
* Nucleotide metabolism (map01232)

Modules
* Methionine salvage pathway (M00034)
* Adenine ribonucleotide degradation, AMP => Urate (M00958)
* Guanine ribonucleotide degradation, GMP => Urate (M00959)

Diseases
* Juvenile idiopathic arthritis (H01672)

Functional classification
* Enzymes > 2. Transferases > 2.4  Glycosyltransferases > 2.4.2  Pentosyltransferases > 2.4.2.1  purine-nucleoside phosphorylase
* Enzymes > 2. Transferases > 2.4  Glycosyltransferases > 2.4.2  Pentosyltransferases > 2.4.2.28  S-methyl-5'-thioadenosine phosphorylase
* Enzymes > 3. Hydrolases > 3.5  Acting on carbon-nitrogen bonds, other than peptide bonds > 3.5.4  In cyclic amidines > 3.5.4.4  adenosine deaminase

Genes in model organisms
* Homo sapiens (human): LACC1
* Mus musculus (house mouse): Lacc1
* Escherichia coli K-12 MG1655: yfiH
* Bacillus subtilis subsp. subtilis 168: ylmD
* Rattus norvegicus (rat): Lacc1
* Danio rerio (zebrafish): lacc1
* Mycobacterium tuberculosis H37Rv: yfiH
* Pseudomonas aeruginosa PAO1: PA1469, PA4543
* Synechocystis sp. PCC 6803: slr1573

Cross-references
* COG: COG1496
* GO: 0004731 0017061 0004000

References
* Cader MZ et al. FAMIN Is a Multifunctional Purine Enzyme Enabling the Purine Nucleotide Cycle. Cell 180:278-295.e23 (2020) doi:10.1016/j.cell.2019.12.017
